Organism: Geobacillus thermodenitrificans (strain NG80-2)

Member: D-alanine--D-alanine ligase, gene ddl (GTNG_0198), UniProt A4IJS8, EC 6.3.2.4
  2 D-alanine + ATP = D-alanyl-D-alanine + ADP + phosphate + H(+) [RHEA:11224]
  Cofactors: Mg(2+), Mn(2+)
  Location: Cytoplasm
  Evidence for the pathway: by sequence model
Member: Phospho-N-acetylmuramoyl-pentapeptide-transferase, gene mraY (GTNG_0982), UniProt A4IM06, EC 2.7.8.13
  UDP-N-acetyl-alpha-D-muramoyl-L-alanyl-gamma-D-glutamyl-meso-2,6-diaminopimeloyl-D-alanyl-D-alanine + di-trans,octa-cis-undecaprenyl phosphate = di-trans,octa-cis-undecaprenyl diphospho-N-acetyl-alpha-D-muramoyl-L-alanyl-D-glutamyl-meso-2,6-diaminopimeloyl-D-alanyl-D-alanine + UMP [RHEA:28386]
  Cofactors: Mg(2+)
  Location: Cell membrane; Multi-pass membrane protein
  Function: Catalyzes the initial step of the lipid cycle reactions in the biosynthesis of the cell wall peptidoglycan: transfers peptidoglycan precursor phospho-MurNAc-pentapeptide from UDP-MurNAc-pentapeptide onto the lipid carrier undecaprenyl phosphate, yielding undecaprenyl-pyrophosphoryl-MurNAc-pentapeptide, known as lipid I.
  Evidence for the pathway: by sequence model
Member: UDP-N-acetylenolpyruvoylglucosamine reductase, gene murB (GTNG_0808), UniProt A4ILI2, EC 1.3.1.98
  UDP-N-acetyl-alpha-D-muramate + NADP(+) = UDP-N-acetyl-3-O-(1-carboxyvinyl)-alpha-D-glucosamine + NADPH + H(+) [RHEA:12248]
  Cofactors: FAD
  Location: Cytoplasm
  Function: Cell wall formation.
  Evidence for the pathway: by sequence model
Member: UDP-N-acetylmuramate--L-alanine ligase, gene murC (GTNG_2720), UniProt A4IRW1, EC 6.3.2.8
  UDP-N-acetyl-alpha-D-muramate + L-alanine + ATP = UDP-N-acetyl-alpha-D-muramoyl-L-alanine + ADP + phosphate + H(+) [RHEA:23372]
  Location: Cytoplasm
  Function: Cell wall formation.
  Evidence for the pathway: by sequence model
Member: UDP-N-acetylmuramoyl-L-alanyl-D-glutamate--2,6-diaminopimelate ligase, gene murE (GTNG_0980), UniProt A4IM04, EC 6.3.2.13
  UDP-N-acetyl-alpha-D-muramoyl-L-alanyl-D-glutamate + meso-2,6-diaminopimelate + ATP = UDP-N-acetyl-alpha-D-muramoyl-L-alanyl-gamma-D-glutamyl-meso-2,6-diaminopimelate + ADP + phosphate + H(+) [RHEA:23676]
  Cofactors: Mg(2+)
  Location: Cytoplasm
  Evidence for the pathway: by sequence model
Member: UDP-N-acetylglucosamine--N-acetylmuramyl-(pentapeptide) pyrophosphoryl-undecaprenol N-acetylglucosamine transferase, gene murG (GTNG_0194), UniProt A4IJS4, EC 2.4.1.227
  di-trans,octa-cis-undecaprenyl diphospho-N-acetyl-alpha-D-muramoyl-L-alanyl-D-glutamyl-meso-2,6-diaminopimeloyl-D-alanyl-D-alanine + UDP-N-acetyl-alpha-D-glucosamine = di-trans,octa-cis-undecaprenyl diphospho-[N-acetyl-alpha-D-glucosaminyl-(1->4)]-N-acetyl-alpha-D-muramoyl-L-alanyl-D-glutamyl-meso-2,6-diaminopimeloyl-D-alanyl-D-alanine + UDP + H(+) [RHEA:31227]
  Location: Cell membrane; Peripheral membrane protein; Cytoplasmic side
  Function: Cell wall formation. Catalyzes the transfer of a GlcNAc subunit on undecaprenyl-pyrophosphoryl-MurNAc-pentapeptide (lipid intermediate I) to form undecaprenyl-pyrophosphoryl-MurNAc-(pentapeptide)GlcNAc (lipid intermediate II).
  Evidence for the pathway: by sequence model

Pathway: peptidoglycan biosynthesis (cell wall biogenesis) in Geobacillus thermodenitrificans (strain NG80-2).
